L-aspartate degradation III (anaerobic) (MetaCyc pathway; reactions matched in BKMS-react)

- glutamine synthetase (EC 6.3.1.2) [Homo sapiens GLUL; Mus musculus Glul; Saccharomyces cerevisiae S288C GLN1; Escherichia coli K-12 glnA; Arabidopsis thaliana GLN1-1, GLN1-2, GLN1-3, GLN1-4, GLN1-5, GLN2; Bacillus subtilis subsp. subtilis str. 168 glnA]: ATP + L-glutamate + NH3 = ADP + phosphate + L-glutamine
   note: natural substrates
   ids: KEGG R00253; MetaCyc GLUTAMINESYN-RXN; SABIO-RK 760; BRENDA BR6443
- aspartate ammonia-lyase (EC 4.3.1.1) [Escherichia coli K-12 aspA; Bacillus subtilis subsp. subtilis str. 168 ansB]; methylaspartate ammonia-lyase (EC 4.3.1.2): L-aspartate = fumarate + NH3
   note: natural substrates
   ids: KEGG R00490; MetaCyc ASPARTASE-RXN; SABIO-RK 922; BRENDA BR481
- no enzyme assigned: succinate + L-aspartate = L-aspartate + succinate
   note: natural substrates
   ids: MetaCyc TRANS-RXN-106A
Gene names in square brackets are Swiss-Prot proteins with that EC number.